Cancer-Selective Apoptotic Effects of Extracellular and Intracellular Par-4
Cancer-Selective Apoptotic Effects of Extracellular and Intracellular Par-4. Tripti Shrestha Bhattarai, et al. Oncogene. ;29(27):3873-3880. PMC2900490, F1

Intracellular Par-4 binds to aPKC in the cytoplasm to inhibit NF-κB activation and induce apoptosis. Moreover, various apoptotic stimuli trigger the nuclear translocation of Par-4 where, acting via its SAC domain, it inhibits NF-κB-mediated pro-survival signals, and promotes apoptosis. In the nucleus, Par-4 binds to topoisomerase I (TOPO-I) and sequesters it from the DNA to inhibit DNA relaxation and prevent cellular transformation. Intracellular Par-4 is also present in the ER, either as a complex with GRP78 or in an unbound state. ER-stress results in translocation of the GRP78-Par-4 complex to the plasma membrane. Secretion of Par-4 may occur following Par-4 dissociation from GRP78 either prior to its translocation to the cell surface (a), or after translocation to the cell surface (b). Alternately, intracellular Par-4 that is not bound to GRP78 may be secreted by a separate pathway, independent of GRP78 (c). Par-4, secreted in response to ER stress, binds to cell-surface GRP78 and amplifies the ER stress pathway to induce FADD/caspase-8-dependent apoptosis. This extrinsic pathway triggered by extracellular (secreted) Par-4 requires the function of intracellular Par-4 for translocation of GRP78 from the ER to the membrane. However, the role of nuclear translocation of intracellular Par-4 in the action of extracellular Par-4 is not clear.
